MNXR180686: stearoyl-[acyl-carrier-protein] delta9-desaturase ((9Z)-n-C18:1)

Reaction: Cis-octadec-9-enoyl-[acyl-carrier protein] ((9Z)-n-C18:1) + a reduced ferredoxin [iron-sulfur] cluster + 4 NADP(+) + 2 H2O = an oxidized ferredoxin [iron-sulfur] cluster + a stearoyl-[acp] + O2 + 4 NADPH
Not balanced or not checked.
Compounds:
- Cis-octadec-9-enoyl-[acyl-carrier protein] ((9Z)-n-C18:1) (MNXM146128; biggM:octe9ACP)
- a reduced ferredoxin [iron-sulfur] cluster (MNXM169; metacycM:Reduced-ferredoxins), Fe2S2*8, charge 1, SMILES [*][*][Fe+2]1([*][*])[S-2][Fe+3]([*][*])([*][*])[S-2]1
- NADP(+) (MNXM5; chebi:58349), C21H25N7O17P3, charge -3, SMILES NC(=O)C1=CC=C[N+]([C@@H]2O[C@H](COP(=O)([O-])OP(=O)([O-])OC[C@H]3O[C@@H](N4C=NC5=C4N=CN=C5N)[C@H](OP(=O)([O-])[O-])[C@@H]3O)[C@@H](O)[C@H]2O)=C1
- H2O (WATER; mnx:WATER), H2O, charge 0, SMILES [H]O[H]
- an oxidized ferredoxin [iron-sulfur] cluster (MNXM178; metacycM:Oxidized-ferredoxins), Fe2S2*8, charge 2, SMILES [*][*][Fe+3]1([*][*])[S-2][Fe+3]([*][*])([*][*])[S-2]1
- a stearoyl-[acp] (MNXM6439; metacycM:Stearoyl-ACPs), C32H59N3O9PS*2, charge -1, SMILES [*]N[C@@H](COP(=O)([O-])OCC(C)(C)[C@@H](O)C(=O)NCCC(=O)NCCSC(=O)CCCCCCCCCCCCCCCCC)C([*])=O
- O2 (MNXM735438; chebi:15379), O2, charge 0, SMILES O=O
- NADPH (MNXM738702; chebi:57783), C21H26N7O17P3, charge -4, SMILES NC(=O)C1=CN([C@@H]2O[C@H](COP(=O)([O-])OP(=O)([O-])OC[C@H]3O[C@@H](N4C=NC5=C4N=CN=C5N)[C@H](OP(=O)([O-])[O-])[C@@H]3O)[C@@H](O)[C@H]2O)C=CC1

The same reaction in each source database:
- ModelSEED rxn34707 (stearoyl-[acyl-carrier-protein] delta9-desaturase ((9Z)-n-C18:1); R_ACP1819ZD9DS): 4 NADPH + O2 + Oxidizedferredoxin + Stearoyl-[acyl-carrier protein] = 2 H2O + 4 NADP + Reducedferredoxin + cis-octadec-9-enoyl-[acyl-carrier protein] ((9Z)-n-C18:1)
